Organism: Staphylococcus aureus (strain USA300)

Sub-pathway: D-glyceraldehyde 3-phosphate and acetaldehyde from 2-deoxy-alpha-D-ribose 1-phosphate
Step 1 of 2: Phosphopentomutase, gene deoB (SAUSA300_0141), UniProt Q2FKC0, EC 5.4.2.7
  2-deoxy-alpha-D-ribose 1-phosphate = 2-deoxy-D-ribose 5-phosphate [RHEA:27658]
  alpha-D-ribose 1-phosphate = D-ribose 5-phosphate [RHEA:18793]
  Cofactors: Mn(2+)
  Location: Cytoplasm
  Function: Isomerase that catalyzes the conversion of deoxy-ribose 1-phosphate (dRib-1-P) and ribose 1-phosphate (Rib-1-P) to deoxy-ribose 5-phosphate (dRib-5-P) and ribose 5-phosphate (Rib-5-P), respectively.
  Evidence for the pathway: by sequence model

Pathway: 2-deoxy-D-ribose 1-phosphate degradation (carbohydrate degradation) in Staphylococcus aureus (strain USA300).
